Uncharacterized protein YjiK (yjiK, b4333, UniProt P39382)

Organism: Escherichia coli K-12 MG1655
General function: plasma membrane

Gene Ontology
Function: integral component of membrane; plasma membrane